MNXR161291: Phospholipid: diacylglycerol acyltransferase (16:1(9Z)/20:5(5Z,8Z,11Z,14Z,17Z)/18:3(6Z,9Z,12Z))

Reaction: 1,2-Diacyl-sn-glycerol(16:1(9Z)/20:5(5Z,8Z,11Z,14Z,17Z)) (MNXM1091529) + Phosphatidylethanolamine(14:0/18:3(6Z,9Z,12Z)) (MNXM1093841) = Triacylglycerol (16:1(9Z)/20:5(5Z,8Z,11Z,14Z,17Z)/18:3(6Z,9Z,12Z)) (MNXM1094208) + 1-tetradecanoyl-sn-glycero-3-phosphoethanolamine (MNXM1369092)
Not balanced or not checked.
Compounds:
- 1,2-Diacyl-sn-glycerol(16:1(9Z)/20:5(5Z,8Z,11Z,14Z,17Z)) (MNXM1091529; biggM:12dgr1619Z205n3)
- Phosphatidylethanolamine(14:0/18:3(6Z,9Z,12Z)) (MNXM1093841; biggM:pe140183n6)
- Triacylglycerol (16:1(9Z)/20:5(5Z,8Z,11Z,14Z,17Z)/18:3(6Z,9Z,12Z)) (MNXM1094208; biggM:tag1619Z205n3183n6)
- 1-tetradecanoyl-sn-glycero-3-phosphoethanolamine (MNXM1369092; chebi:84299), C19H40NO7P, charge 0, SMILES CCCCCCCCCCCCCC(=O)OC[C@@H](O)COP(=O)([O-])OCC[NH3+]

The same reaction in each source database:
- BiGG PLDAGAT_HDE_EPA_GLNA_PE_9_c (Phospholipid: diacylglycerol acyltransferase (16:1(9Z)/20:5(5Z,8Z,11Z,14Z,17Z)/18:3(6Z,9Z,12Z))): 1-Acyl-sn-glycero-3-phosphoethanolamine (n-C14:0) + Triacylglycerol (16:1(9Z)/20:5(5Z,8Z,11Z,14Z,17Z)/18:3(6Z,9Z,12Z)) = 1,2-Diacyl-sn-glycerol(16:1(9Z)/20:5(5Z,8Z,11Z,14Z,17Z)) + Phosphatidylethanolamine(14:0/18:3(6Z,9Z,12Z))
